RNU6-26P (Homo sapiens): relations recorded in Comparative Toxicogenomics Database

RNU6-26P is affected by aristolochic acid A [PMID 33212167]; sodium arsenite [PMID 34032870].